dimycocerosyl triglycosyl phenolphthiocerol biosynthesis (MetaCyc pathway; reactions matched in BKMS-react)

- phenolphthiocerol/phthiocerol/phthiodiolone dimycocerosyl transferase (EC 2.3.1.282): 2 a mycocerosyl-[mycocerosic acid synthase] + a phenolphthiocerol = a dimycocerosyl phenolphthiocerol + 2 holo-[mycocerosic acid synthase]
   note: natural substrates, protein
   ids: MetaCyc RXN-17258; BRENDA BR52686
- long-chain fatty acid adenylase/transferase FadD26 (EC 6.2.1.59); no enzyme assigned: ATP + a long-chain fatty acid = diphosphate + a long-chain fatty-acyl adenylate ester
   note: natural substrates, generic
   ids: MetaCyc RXN-17251; BRENDA BR52955
-  (EC 2.4.1.M3): dimycocerosyl phenolphthiocerol + dTDP-beta-L-rhamnose = (alpha-L-rhamnopyranosyl) dimycocerosyl phenol-phthiocerol + dTDP + H+
   note: natural substrates
   ids: MetaCyc RXN-17249
-  (EC 2.4.1.M4): mycoside B + dTDP-beta-L-rhamnose = [alpha-L-rhamnopyranosyl-(1rarr3)-2-O-methyl-alpha-L-rhamnopyranosyl] dimycocerosyl phenol-phthiocerol + dTDP + H+
   note: natural substrates
   ids: MetaCyc RXN-17278
-  (EC 2.1.1.M13): S-adenosyl-L-methionine + (alpha-L-rhamnopyranosyl) dimycocerosyl phenol-phthiocerol = mycoside B + S-adenosyl-L-homocysteine + H+
   note: natural substrates
   ids: MetaCyc RXN-17277
-  (EC 2.1.1.M14): S-adenosyl-L-methionine + [alpha-L-fucopyranosyl-(1rarr3)-alpha-L-rhamnopyranosyl-(1rarr3)-2-O-methyl-alpha-L-rhamnopyranosyl] dimycocerosyl phenol-phthiocerol = [2-O-methyl-alpha-L-fucopyranosyl-(1rarr3)-alpha-L-rhamnopyranosyl-(1rarr3)-2-O-methyl-alpha-L-rhamnopyranosyl] dimycocerosyl phenol-phthiocerol + S-adenosyl-L-homocysteine + H+
   note: natural substrates
   ids: MetaCyc RXN-17280
-  (EC 2.1.1.M15): S-adenosyl-L-methionine + [2-O-methyl-alpha-L-fucopyranosyl-(1rarr3)-alpha-L-rhamnopyranosyl-(1rarr3)-2-O-methyl-alpha-L-rhamnopyranosyl] dimycocerosyl phenol-phthiocerol = [2,4-di-O-methyl-alpha-L-fucopyranosyl-(1rarr3)-alpha-L-rhamnopyranosyl-(1rarr3)-2-O-methyl-alpha-L-rhamnopyranosyl] dimycocerosyl phenol-phthiocerol + S-adenosyl-L-homocysteine + H+
   note: natural substrates
   ids: MetaCyc RXN-17281
-  (EC 2.1.1.M16): S-adenosyl-L-methionine + [2,4-di-O-methyl-alpha-L-fucopyranosyl-(1rarr3)-alpha-L-rhamnopyranosyl-(1rarr3)-2-O-methyl-alpha-L-rhamnopyranosyl] dimycocerosyl phenol-phthiocerol = PGL-tb + S-adenosyl-L-homocysteine + H+
   note: natural substrates
   ids: MetaCyc RXN-17282
-  (EC 2.4.1.M5): [alpha-L-rhamnopyranosyl-(1rarr3)-2-O-methyl-alpha-L-rhamnopyranosyl] dimycocerosyl phenol-phthiocerol + GDP-beta-L-fucose = [alpha-L-fucopyranosyl-(1rarr3)-alpha-L-rhamnopyranosyl-(1rarr3)-2-O-methyl-alpha-L-rhamnopyranosyl] dimycocerosyl phenol-phthiocerol + GDP + H+
   note: natural substrates
   ids: MetaCyc RXN-17279
- mycocerosate synthase (EC 2.3.1.111): long-chain fatty acyl-[mycocerosate synthase] + (S)-methylmalonyl-CoA + NADPH + H+ = mycocerosyl-[mycocerosate synthase] + coenzyme A + CO2 + NADP+ + H2O
   note: In this generic reaction, which described the biosynthesis of both tri-methylated and tereamethylated mycocerosic acids, n can be either 3 or 4.; natural substrates, generic, protein
   ids: MetaCyc RXN-18052
- no enzyme assigned: long-chain fatty-acyl adenylate ester + holo-[mycocerosate synthase] = long-chain fatty acyl-[mycocerosate synthase] + AMP + H+
   note: natural substrates, generic, protein
   ids: MetaCyc RXN-18532
Gene names in square brackets are Swiss-Prot proteins with that EC number.